Data on one enzyme class from the literature (BRENDA)
Reaction: ATP + 3'-Dephospho-CoA = 2'-(5-triphospho-alpha-D-ribosyl)-3'-dephospho-CoA + adenine
Reaction and mechanism in Escherichia coli: ATP + 3'-dephospho-CoA = 2'-(5-triphospho-alpha-D-ribosyl)-3'-dephospho-CoA + adenine (2'-(5''-triphosphoribosyl)-3'-dephospho-CoA is the prosthetic group precursor of the gamma-subunit of the citrate lyase EC 4.1.3.6) [Schneider 2000b]
Natural substrates and products in Escherichia coli: ATP + 3'-dephospho-CoA -> 2'-(5''-triphosphoribosyl)-3'-dephospho-CoA + adenine [Schneider 2000a]
Substrates and products in Escherichia coli: ATP + 3'-dephospho-CoA -> 2'-(5''-triphosphoribosyl)-3'-dephospho-CoA + adenine (ATP cannot be replaced by CTP, GTP or UTP) [Schneider 2000a]; holo-acyl carrier protein formation proceeds as follows. First, a prosthetic group precursor, presumably 2'-(5''-triphosphoribosyl)-3'-dephospho-CoA, is formed from ATP and dephospho-CoA in a reaction catalyzed by CitG. Second, holo-ACP is formed from apo-ACP and the prosthetic group precursor in a reaction catalyzed by CitX. The conversion of apo-cyl carrier protein into holo-cyl carrier protein is achieved in vitro by incubation of apo-cyl carrier protein with proteins CitX, CitG, ATP, and dephospho-CoA. ATP cannot be substituted with GTP, CTP, UTP, ADP, or AMP. In the absence of CitG or dephospho-CoA, AMP-cyl carrier protein is formed. It is not possible to further convert AMP-cyl carrier protein to holo-cyl carrier protein by subsequent incubation with CitG and dephospho-CoA [Schneider 2000a]; ATP + 3'-dephospho-CoA -> 2'-(5-triphospho-alpha-D-ribosyl)-3'-dephospho-CoA + adenine (CitG catalyzes the conversion of ATP and dephospho-CoA to adenine and 2'-(5"-triphosphoribosyl)-3'-dephospho-CoA, the predicted precursor of the prosthetic group of the gamma-subunit of citrate lyase EC 4.1.3.6. This precursor is transferred by CitX to apo-acyl carrier protein, yielding holo-acyl carrier protein) [Schneider 2000b]
Subunits in Escherichia coli: ? * 32600, SDS-PAGE [Schneider 2000a]
Molecular weight in Escherichia coli: 32600 Da (? * 32600, SDS-PAGE) [Schneider 2000a]
Temperature optimum in Escherichia coli: 20-25 °C (at room temperature) [Schneider 2000b]
Storage in Escherichia coli: -4°C [Schneider 2000a]
Cloning in Escherichia coli: expressed in Escherichia coli [Schneider 2000a]
Substrates and products in Klebsiella pneumoniae: holo-acyl carrier protein formation proceeds as follows. First, a prosthetic group precursor, presumably 2'-(5''-triphosphoribosyl)-3'-dephospho-CoA, is formed from ATP and dephospho-CoA in a reaction catalyzed by CitG. Second, holo-ACP is formed from apo-ACP and the prosthetic group precursor in a reaction catalyzed by CitX. The conversion of apo-cyl carrier protein into holo-cyl carrier protein is achieved in vitro by incubation of apo-cyl carrier protein with proteins CitX, CitG, ATP, and dephospho-CoA. ATP cannot be substituted with GTP, CTP, UTP, ADP, or AMP. In the absence of CitG or dephospho-CoA, AMP-cyl carrier protein is formed. It is not possible to further convert AMP-cyl carrier protein to holo-cyl carrier protein by subsequent incubation with CitG and dephospho-CoA [Schneider 2000a]; ATP + 3'-dephospho-CoA -> 2'-(5-triphospho-alpha-D-ribosyl)-3'-dephospho-CoA + adenine [Hoenke 2000]; enzyme catalyzes starting reaction in biosynthesis of holo acyl carrier protein from the unmodified apoprotein, catalyzed by MdcB and MdcG and involving the formation of an activated precursor of the prosthetic group. In a first step, the ATP:dephospho-CoA 5ยข-triphosphoribosyl transferase MdcB catalyzes the formation of the glycosidic bond between the ribosyl moieties from ATP and dephospho-CoA, displacing the adenine moiety of ATP [Hoenke 2000]
Expression in Klebsiella pneumoniae: enzyme is part of the citrate lyase gene cluster, citCDEFXG [Schneider 2002]
Natural substrates and products in Lactococcus lactis: ATP + 3'-dephospho-CoA -> 2'-(5''-triphosphoribosyl)-3'-dephospho-CoA + adenine (accessory enzyme required for synthesis of an active citrate lyase complex, part of the operon encoding the citrate lyase complex, acid-inducible transcription of the operon encoding the citrate lysae complex) [Martin 2004]

Enzyme: EC 2.4.2.52: triphosphoribosyl-dephospho-CoA synthase.
Class: Transferases > Glycosyltransferases > Pentosyltransferases
Synonyms: 2'-(5''-triphosphoribosyl)-3-dephospho-CoA synthase, ATP:dephospho-CoA 5-triphosphoribosyl transferase, CitG, MdcB, synthetase, 2'-(5''-triphosphoribosyl)-3'-dephospho-coenzyme A, triphosphoribosyldephospho-CoA synthase
MetaCyc pathways: citrate lyase activation; malonate decarboxylase activation
Protein in Escherichia coli: citG (P77231) (strain JM83, strain CM2080, gene citG) [Schneider 2000a]; citG (P77231) [Schneider 2000b]
Names used in Escherichia coli: CitG [Schneider 2000a]
Protein in Klebsiella pneumoniae: citG (P45414) [Schneider 2000a, Schneider 2002]; mdcB (P71422) [Hoenke 2000]
Names used in Klebsiella pneumoniae: CitG [Schneider 2000a]; MdcB [Hoenke 2000]
Protein in Lactococcus lactis: biovar diacetylactis CRL264 [Martin 2004]

References:
[Schneider 2000a] Schneider, K.; Dimroth, P.; Bott, M. Biosynthesis of the prosthetic group of citrate lyase (2000), Biochemistry, 39, 9438-9450.
[Schneider 2000b] Schneider, K.; Dimroth, P.; Bott, M. Identification of triphosphoribosyl-dephospho-CoA as precursor of the citrate lyase prosthetic group (2000), FEBS Lett., 483, 165-168.
[Schneider 2002] Schneider, K.; Kastner, C.N.; Meyer, M.; Wessel, M.; Dimroth, P.; Bott, M. Identification of a gene cluster in Klebsiella pneumoniae which includes citX, a gene required for biosynthesis of the citrate lyase prosthetic group (2002), J. Bacteriol., 184, 2439-2446.
[Martin 2004] Martin, M.G.; Sender, P.D.; Peiru, S.; de Mendoza, D.; Magni, C. Acid-inducible transcription of the operon encoding the citrate lyase complex of Lactococcus lactis biovar diacetylactis CRL264 (2004), J. Bacteriol., 186, 5649-5660.
[Hoenke 2000] Hoenke, S.; Wild, M.R.; Dimroth, P. Biosynthesis of triphosphoribosyl-dephospho-coenzyme A, the precursor of the prosthetic group of malonate decarboxylase (2000), Biochemistry, 39, 13223-13232.